Acylation: reactions of human microbiome metabolites

Source: MiMeDB, the Microbial Metabolites Database

Reactions (main precursor => main product)
1-hexadecanoyl-sn-glycerol 3-phosphate => PA(16:0/i-19:0); enzyme: 1-acyl-sn-glycerol-3-phosphate acyltransferase; found in 1 microbe, among them Escherichia coli; source PathBank
LPA(10:0/0:0) => PA(10:0/16:1(9Z)); enzyme: 1-acyl-sn-glycerol-3-phosphate acyltransferase; found in 1 microbe, among them Escherichia coli; source PathBank
(S)-3-hydroxydecanoyl-CoA => PA(16:1(9Z)/10:0(3-OH)); enzyme: 1-acyl-sn-glycerol-3-phosphate acyltransferase; found in 1 microbe, among them Escherichia coli; source PathBank
LPA(16:1(9Z)/0:0) => PA(16:1(9Z)/10:0(3-OH)); enzyme: 1-acyl-sn-glycerol-3-phosphate acyltransferase; found in 1 microbe, among them Escherichia coli; source PathBank
Stearoyl-CoA => PA(10:0/18:0); enzyme: 1-acyl-sn-glycerol-3-phosphate acyltransferase; found in 1 microbe, among them Escherichia coli; source PathBank
LPA(10:0/0:0) => PA(10:0/18:0); enzyme: 1-acyl-sn-glycerol-3-phosphate acyltransferase; found in 1 microbe, among them Escherichia coli; source PathBank
(S)-3-hydroxylauroyl-CoA => PA(16:1(9Z)/12:0(3-OH)); enzyme: 1-acyl-sn-glycerol-3-phosphate acyltransferase; found in 1 microbe, among them Escherichia coli; source PathBank
LPA(16:1(9Z)/0:0) => PA(16:1(9Z)/12:0(3-OH)); enzyme: 1-acyl-sn-glycerol-3-phosphate acyltransferase; found in 1 microbe, among them Escherichia coli; source PathBank
oleoyl-CoA => PA(10:0/18:1(9Z)); enzyme: 1-acyl-sn-glycerol-3-phosphate acyltransferase; found in 1 microbe, among them Escherichia coli; source PathBank
LPA(10:0/0:0) => PA(10:0/18:1(9Z)); enzyme: 1-acyl-sn-glycerol-3-phosphate acyltransferase; found in 1 microbe, among them Escherichia coli; source PathBank
LPA(16:1(9Z)/0:0) => PA(16:1(9Z)/15:0); enzyme: 1-acyl-sn-glycerol-3-phosphate acyltransferase; found in 1 microbe, among them Escherichia coli; source PathBank
Stearoyl-CoA => PA(16:1(9Z)/18:0); enzyme: 1-acyl-sn-glycerol-3-phosphate acyltransferase; found in 1 microbe, among them Escherichia coli; source PathBank
LPA(16:1(9Z)/0:0) => PA(16:1(9Z)/18:0); enzyme: 1-acyl-sn-glycerol-3-phosphate acyltransferase; found in 1 microbe, among them Escherichia coli; source PathBank
LPA(16:1(9Z)/0:0) => PA(16:1(9Z)/i-19:0); enzyme: 1-acyl-sn-glycerol-3-phosphate acyltransferase; found in 1 microbe, among them Escherichia coli; source PathBank
LPA(10:0/0:0) => PA(10:0/19:1(9Z)); enzyme: 1-acyl-sn-glycerol-3-phosphate acyltransferase; found in 1 microbe, among them Escherichia coli; source PathBank
decanoyl-CoA => PA(12:0/10:0); enzyme: 1-acyl-sn-glycerol-3-phosphate acyltransferase; found in 1 microbe, among them Escherichia coli; source PathBank
LPA(12:0/0:0) => PA(12:0/10:0); enzyme: 1-acyl-sn-glycerol-3-phosphate acyltransferase; found in 1 microbe, among them Escherichia coli; source PathBank
Tetradecanoyl-CoA => PA(18:0/14:0); enzyme: 1-acyl-sn-glycerol-3-phosphate acyltransferase; found in 1 microbe, among them Escherichia coli; source PathBank
LPA(18:0/0:0) => PA(18:0/14:0); enzyme: 1-acyl-sn-glycerol-3-phosphate acyltransferase; found in 1 microbe, among them Escherichia coli; source PathBank
LPA(18:0/0:0) => PA(18:0/15:0); enzyme: 1-acyl-sn-glycerol-3-phosphate acyltransferase; found in 1 microbe, among them Escherichia coli; source PathBank
LPA(18:0/0:0) => PA(18:0/16:0); enzyme: 1-acyl-sn-glycerol-3-phosphate acyltransferase; found in 1 microbe, among them Escherichia coli; source PathBank
Tetradecanoyl-CoA => PA(12:0/14:0); enzyme: 1-acyl-sn-glycerol-3-phosphate acyltransferase; found in 1 microbe, among them Escherichia coli; source PathBank
LPA(12:0/0:0) => PA(12:0/14:0); enzyme: 1-acyl-sn-glycerol-3-phosphate acyltransferase; found in 1 microbe, among them Escherichia coli; source PathBank
LPA(12:0/0:0) => PA(12:0/15:0); enzyme: 1-acyl-sn-glycerol-3-phosphate acyltransferase; found in 1 microbe, among them Escherichia coli; source PathBank
LPA(18:0/0:0) => PA(18:0/16:1(9Z)); enzyme: 1-acyl-sn-glycerol-3-phosphate acyltransferase; found in 1 microbe, among them Escherichia coli; source PathBank
palmitoyl-CoA => PA(12:0/16:0); enzyme: 1-acyl-sn-glycerol-3-phosphate acyltransferase; found in 1 microbe, among them Escherichia coli; source PathBank
LPA(12:0/0:0) => PA(12:0/16:0); enzyme: 1-acyl-sn-glycerol-3-phosphate acyltransferase; found in 1 microbe, among them Escherichia coli; source PathBank
Stearoyl-CoA => PA(18:0/18:0); enzyme: 1-acyl-sn-glycerol-3-phosphate acyltransferase; found in 1 microbe, among them Escherichia coli; source PathBank
LPA(12:0/0:0) => PA(12:0/16:1(9Z)); enzyme: 1-acyl-sn-glycerol-3-phosphate acyltransferase; found in 1 microbe, among them Escherichia coli; source PathBank
LPA(18:0/0:0) => PA(18:0/18:1(9Z)); enzyme: 1-acyl-sn-glycerol-3-phosphate acyltransferase; found in 1 microbe, among them Escherichia coli; source PathBank
Stearoyl-CoA => PA(12:0/18:0); enzyme: 1-acyl-sn-glycerol-3-phosphate acyltransferase; found in 1 microbe, among them Escherichia coli; source PathBank
LPA(12:0/0:0) => PA(12:0/18:0); enzyme: 1-acyl-sn-glycerol-3-phosphate acyltransferase; found in 1 microbe, among them Escherichia coli; source PathBank
LPA(18:0/0:0) => PA(18:0/19:1(9Z)); enzyme: 1-acyl-sn-glycerol-3-phosphate acyltransferase; found in 1 microbe, among them Escherichia coli; source PathBank
oleoyl-CoA => PA(12:0/18:1(9Z)); enzyme: 1-acyl-sn-glycerol-3-phosphate acyltransferase; found in 1 microbe, among them Escherichia coli; source PathBank
LPA(12:0/0:0) => PA(12:0/18:1(9Z)); enzyme: 1-acyl-sn-glycerol-3-phosphate acyltransferase; found in 1 microbe, among them Escherichia coli; source PathBank
LPA(12:0/0:0) => PA(12:0/19:1(9Z)); enzyme: 1-acyl-sn-glycerol-3-phosphate acyltransferase; found in 1 microbe, among them Escherichia coli; source PathBank
LPA(18:1(9Z)/0:0) => PA(18:1(9Z)/10:0(3-OH)); enzyme: 1-acyl-sn-glycerol-3-phosphate acyltransferase; found in 1 microbe, among them Escherichia coli; source PathBank
LPA(18:1(9Z)/0:0) => PA(18:1(9Z)/15:0); enzyme: 1-acyl-sn-glycerol-3-phosphate acyltransferase; found in 1 microbe, among them Escherichia coli; source PathBank
LPA(18:1(9Z)/0:0) => PA(18:1(9Z)/19:1(9Z)); enzyme: 1-acyl-sn-glycerol-3-phosphate acyltransferase; found in 1 microbe, among them Escherichia coli; source PathBank
Tetradecanoyl-CoA => PA(19:1(9Z)/14:0); enzyme: 1-acyl-sn-glycerol-3-phosphate acyltransferase; found in 1 microbe, among them Escherichia coli; source PathBank
LysoPA(19:1(9Z)/0:0) => PA(19:1(9Z)/14:0); enzyme: 1-acyl-sn-glycerol-3-phosphate acyltransferase; found in 1 microbe, among them Escherichia coli; source PathBank
palmitoyl-CoA => PA(19:1(9Z)/16:0); enzyme: 1-acyl-sn-glycerol-3-phosphate acyltransferase; found in 1 microbe, among them Escherichia coli; source PathBank
LysoPA(19:1(9Z)/0:0) => PA(19:1(9Z)/16:0); enzyme: 1-acyl-sn-glycerol-3-phosphate acyltransferase; found in 1 microbe, among them Escherichia coli; source PathBank
Stearoyl-CoA => PA(19:1(9Z)/18:0); enzyme: 1-acyl-sn-glycerol-3-phosphate acyltransferase; found in 1 microbe, among them Escherichia coli; source PathBank
LysoPA(19:1(9Z)/0:0) => PA(19:1(9Z)/18:0); enzyme: 1-acyl-sn-glycerol-3-phosphate acyltransferase; found in 1 microbe, among them Escherichia coli; source PathBank
(9Z)-Nonadecenoyl-CoA => PA(19:1(9Z)/19:1(9Z)); enzyme: 1-acyl-sn-glycerol-3-phosphate acyltransferase; found in 1 microbe, among them Escherichia coli; source PathBank
LysoPA(19:1(9Z)/0:0) => PA(19:1(9Z)/19:1(9Z)); enzyme: 1-acyl-sn-glycerol-3-phosphate acyltransferase; found in 1 microbe, among them Escherichia coli; source PathBank
decanoyl-CoA => PA(14:0/10:0); enzyme: 1-acyl-sn-glycerol-3-phosphate acyltransferase; found in 1 microbe, among them Escherichia coli; source PathBank
LPA(14:0/0:0) => PA(14:0/10:0); enzyme: 1-acyl-sn-glycerol-3-phosphate acyltransferase; found in 1 microbe, among them Escherichia coli; source PathBank
Lauroyl-CoA => PA(14:0/12:0); enzyme: 1-acyl-sn-glycerol-3-phosphate acyltransferase; found in 1 microbe, among them Escherichia coli; source PathBank
LPA(14:0/0:0) => PA(14:0/12:0); enzyme: 1-acyl-sn-glycerol-3-phosphate acyltransferase; found in 1 microbe, among them Escherichia coli; source PathBank
LPA(14:0/0:0) => PA(14:0/15:0); enzyme: 1-acyl-sn-glycerol-3-phosphate acyltransferase; found in 1 microbe, among them Escherichia coli; source PathBank
Stearoyl-CoA => PA(14:0/18:0); enzyme: 1-acyl-sn-glycerol-3-phosphate acyltransferase; found in 1 microbe, among them Escherichia coli; source PathBank
LPA(14:0/0:0) => PA(14:0/18:0); enzyme: 1-acyl-sn-glycerol-3-phosphate acyltransferase; found in 1 microbe, among them Escherichia coli; source PathBank
LPA(14:0/0:0) => PA(14:0/19:1(9Z)); enzyme: 1-acyl-sn-glycerol-3-phosphate acyltransferase; found in 1 microbe, among them Escherichia coli; source PathBank
Glycerol 3-phosphate => LPA(15:0/0:0); enzyme: Glycerol-3-phosphate acyltransferase; found in 1 microbe, among them Escherichia coli; source PathBank
decanoyl-CoA => PA(15:0/10:0); enzyme: 1-acyl-sn-glycerol-3-phosphate acyltransferase; found in 1 microbe, among them Escherichia coli; source PathBank
LPA(15:0/0:0) => PA(15:0/10:0); enzyme: 1-acyl-sn-glycerol-3-phosphate acyltransferase; found in 1 microbe, among them Escherichia coli; source PathBank
Lauroyl-CoA => PA(15:0/12:0); enzyme: 1-acyl-sn-glycerol-3-phosphate acyltransferase; found in 1 microbe, among them Escherichia coli; source PathBank
LPA(15:0/0:0) => PA(15:0/12:0); enzyme: 1-acyl-sn-glycerol-3-phosphate acyltransferase; found in 1 microbe, among them Escherichia coli; source PathBank
Tetradecanoyl-CoA => PA(15:0/14:0); enzyme: 1-acyl-sn-glycerol-3-phosphate acyltransferase; found in 1 microbe, among them Escherichia coli; source PathBank